Causal activity model. Organism: Drosophila melanogaster.

1. glutamate-5-semialdehyde dehydrogenase (NADP+) activity, enabled by P5CS [direct assay: PMID 35286254]
   L-glutamate(1-) => L-alpha-glutamyl phosphate [PMID 35286254]
   occurs in: mitochondrial matrix [GO_REF:0000024]
   part of: L-proline biosynthetic process [GO_REF:0000024]

2. glutamate 5-kinase activity, enabled by P5CS [direct assay: PMID 35286254]
   L-alpha-glutamyl phosphate => L-glutamic 5-semialdehyde zwitterion [PMID 35286254]
   occurs in: mitochondrial matrix [GO_REF:0000024]
   part of: L-proline biosynthetic process [GO_REF:0000024]
   is constitutively upstream of step 3 (P5cr pyrroline-5-carboxylate reductase activity) [direct assay: PMID 35286254]

3. pyrroline-5-carboxylate reductase activity, enabled by P5cr [author statement supported by traceable reference: PMID 11444018]
   (S)-1-pyrroline-5-carboxylate => L-proline zwitterion [PMID 11444018]
   occurs in: mitochondrion [GO_REF:0000024]
   part of: L-proline biosynthetic process [PMID 11444018]

Gene products: P5CS, P5cr

Model: L-proline biosynthetic process (via L-glutamate) (Dmel)
L-glutamic 5-semialdehyde, the product of P5CS is spontaneously converted to pyrroline-5-carboxylate, the substrate of P5cr
Spontenous reaction in Rhea: RHEA:28234